Dihydrofolate reductase folM (folM, PA3437); also called DHFR

Organism: Pseudomonas aeruginosa PAO1
General function: Involved in oxidoreductase activity
Specific function: Catalyzes the reduction of dihydrofolate to tetrahydrofolate

Reactions
7,8-dihydrofolate monoglutamate + Hydrogen ion + NADPH + Dihydrofolic acid => NADP + Tetrahydrofolic acid

Metabolites
7,8-Dihydroneopterin; Dihydrofolic acid; Hydrogen ion; NAD; NADH; NADP; NADPH; Tetrahydrofolic acid; Tetrahydromonapterin

Gene Ontology
Function: binding; catalytic activity; oxidoreductase activity
Process: metabolic process; oxidation reduction